Caption: A. Schematic workflow for integrating multi-omics signatures into the GIANT functional tissue network for neutrophils (ExCON). First, each signature (transcriptomic, n = 4 individuals per group and metabolomic, n = 6 individuals per group) was processed through its respective biomarker selection model, and the resulting distinguishing features were mapped onto GIANT’s neutrophil-specific network. Individual neutrophil signatures were then combined to generate an integrated neutrophil profile, which was subsequently projected onto the lung tissue functional network to examine neutrophil-lung signaling interactions. Edges represent co-expression correlations between genes, while colored nodes indicate their OMIC source. B. ExCON’s network after integrating neutrophil transcriptomics and NEVsNE + metabolomics, followed by projection into the lung tissue network. In this network, edges are now colored to indicate which cohort provided the gene signature regulating lung pathways. C. Pathway enrichment with gProfiler2 and visualization with EnrichmentMap was performed to compare neutrophil-driven functional networks between AATD (blue) and healthy (green) individuals in the lung tissue. The major enriched pathways were grouped into clusters using Glay biological network community clustering (76) with the clusterMaker2 package (77). (Schematic created by Biorender.com)
Paper: Neutrophil-derived extracellular vesicles in the plasma of alpha-1 antitrypsin deficient individuals reveal pro-inflammatory metabolic and transcriptomic signatures. Zachary F. Greenberg, et al. Extracell Vesicle. 2025 Dec;6(NA). PMC12851533, F4
Pathway figure: NEVsNE + metabolic cargo modulates lung inflammatory signaling
